Pfdn1 (MGI:MGI:1914449)
GO-CAM causal activity model. Organism: Mus musculus.

Annotated activities:
- Pfdn1 acts causally upstream of or within actin cytoskeleton organization (occurs in B cell) [PMID 18566413]
- Pfdn1 acts causally upstream of or within B cell activation [PMID 18566413]
- Pfdn1 acts causally upstream of or within telencephalon development [PMID 18566413]
- Pfdn1 acts causally upstream of or within cerebellum development [PMID 18566413]